# ESR1-GRIP1-JUN complex

Organism: Homo sapiens
Source: CORUM
Cell line: MCF-7 cells
Purification: gst pull down
Reference: PMID 11477071

The authors showed that ESR1 (ERalpha) , c-Jun, and the p160 coactivator GRIP1 can form a multiprotein complex in vitro and in intact cells and that the ERalpha - c-Jun interaction could be crucial for the stability of this complex. Formation of the ESR1-GRIP1-JUN complex is ligand-dependent.

Subunits (3):
- ESR1 (estrogen receptor 1): Estrogen receptor
- GRIP1 (glutamate receptor interacting protein 1): Glutamate receptor-interacting protein 1
- JUN (Jun proto-oncogene, AP-1 transcription factor subunit): Transcription factor Jun

Synonyms: ER-alpha-GRIP1-c-Jun complex
Functions: nucleus; regulation of DNA-templated transcription; signaling; response to estradiol; cellular response to hormone stimulus; regulation of RNA biosynthetic process
Drugs: Using luciferase reporter gene experiments in MCF-7 cells, it was shown that estradiol (E2) increases transactivation activity of the ESR1-GRIP1-JUN complex (PMID: 11477071)
